Pathway figure: S-adenosylmethionine is produced from methionine by methionine adenosyltransferase
Paper: New advances in molecular mechanisms and emerging therapeutic targets in alcoholic liver diseases. Jessica A Williams, et al. World J Gastroenterol. 2014 Sep 28;20(36):12908-12933. PMC4177473, F1
Possible Homo sapiens genes, matched automatically to the figure's text: BHMT, HLA-DRB1, CBS

Caption: S-adenosylmethionine is produced from methionine by methionine adenosyltransferase. After donating its methyl group, S-adenosylmethionine (SAM) is converted to S-adenosylhomocysteine (SAH), which is then converted to adenosine and homocysteine by S-adenosylhomocysteine hydrolase (SAHH). Homocysteine is used to regenerate methionine or to produce glutathione (GSH). The vitamin B6 dependent transsulfuration pathway produces GSH via reduction of homocysteine to cystathionine using cystathionine beta synthase (CβS), which can then be further metabolized to cysteine and GSH. Regeneration of methionine from homocysteine occurs by two pathways. The folate-dependent pathway regenerates methionine from homocysteine via transfer of a methyl group from N5-methyltetrahydrofolate (MTHF) to vitamin B12, which is then transferred to homocysteine by methionine synthase (MS) to form methionine. The second pathway is folate independent and uses betaine as a substrate for methionine synthesis from homocysteine via betaine homocysteine methyltransferase (BHMT). Alcohol may affect methionine metabolism via three mechanisms: alcohol inhibits MS, alcohol increases BHMT as a compensatory effect and alcohol may inhibit MAT activity, but this is still controversial.
